8-fluoro-12-(4-methylpiperazin-1-yl)-6H-(1)benzothieno(2,3-b)(1,5)benzodiazepine
Sus scrofa, Comparative Toxicogenomics Database, MeSH C434584

Interactions in context:
- 8-fluoro-12-(4-methylpiperazin-1-yl)-6H-(1)benzothieno(2,3-b)(1,5)benzodiazepine inhibits the reaction [mesulergine binds to HTR2C protein] (PMID 11927170)
